Candidate Homo sapiens genes, from OCR of the figure and alias matching: PLCB1, GRK3, RGS4

Caption: Novel GPCR-based signaling mechanisms in ASM. A: effect of bitter tastants such as chloroquine and saccharin on bitter taste receptor (TAS2R) GPCRs in ASM has been a topic of substantial recent interest. Working through a Gq protein-coupled mechanism (where the α-subunit may represent gustducin, transducin, or α1), TAS2R activation leads to increased SR Ca2+ release via IP3 receptor channels and elevated [Ca2+]i levels but intriguingly results in bronchodilation via mechanisms that remain to be established. Ca2+-activated K+ channels (BKCa) and inhibition of voltage-gated Ca2+ channels are thought to be involved, but pathways such as inhibition of other Ca2+ influx mechanisms, mitochondria, or contractile mechanisms downstream to Ca2+ may also be relevant. B: a novel, intriguing GPCR mechanism recently identified in ASM is an extracellular pH-sensitive pathway, ovarian cancer G protein-coupled receptor 1 (OGR1/GPR68), that on the one hand appears to work via Gq to increase [Ca2+]i via the IP3 mechanism, but on the other hand also activates the protein kinase A cascade either directly through Gq or perhaps through interactions with Gs. VASP, vasodilator-stimulated phosphoprotein. C: in contrast to the novel TAS2R and OGR1 pathways, there is now increasing evidence that the GABA and dopaminergic systems (well known in neuroscience) also have interesting effects in ASM. Activation of the metabotropic GABA-B receptor results in a Gi-coupled cross activation of Gq-coupled receptors of bronchoconstrictor agonists, leading to increased [Ca2+]i. On the other hand, prolonged dopaminergic signaling via a D2-like, Gi-coupled pathway leads to enhancement of the Gs-coupled β2-adrenoceptor (β2AR) system, thus increasing cAMP and promoting bronchodilation. GRK3, G protein-coupled receptor kinase; RGS4, G-protein signaling 4.
Paper: Airway smooth muscle in airway reactivity and remodeling: what have we learned?. Y. S. Prakash. Am J Physiol Lung Cell Mol Physiol. 2013 Dec 15;305(12):L912-L933. PMC3882535, F3
Pathway figure: Novel GPCR-based signaling mechanisms in ASM
